Organism: Homo sapiens

Regulation collected from pathway and interaction resources:
1. EGFR (Epidermal growth factor receptor) activates [this gene product] [DIP, IntAct, PhosphoSite, REACH, SIGNOR, Sparser, iPTMnet; PMID 23636329, 21071408, 25036361, 25175024, 26443379, 24865524, 25137592, 25315999, 25660948, 25998712, 26284139, 26865249, 27701455, 28683311, 29234933, 29253018, 29587176, 30305728, 31585876, 31981897, 32446890, 32499547]
2. MAPKAPK2 (MAP kinase-activated protein kinase 2) activates [this gene product] [HPRD, PhosphoSite, REACH, SIGNOR, Sparser, iPTMnet; PMID 18476811, 27117408, 28683311, 30154469, 34117353, 20626350, 22936947, 23603119, 27701455, 28757069]
3. TNRC6B (Trinucleotide repeat-containing gene 6B protein) activates [this gene product] [BioGRID, DIP, HINT, IntAct, Lit-BM-17, SIGNOR; PMID 19838187, 17891150, 17932509, 19383768, 19716330, 24043833, 35271311, 19470757, 24778252]
4. AKT3 (RAC-gamma serine/threonine-protein kinase) activates [this gene product] [HPRD, PhosphoSite, REACH, RLIMS-P, SIGNOR, Sparser, iPTMnet; PMID 18476811, 23603119, 25660948, 26284139, 26410406, 27701455, 28683311, 33594058]
5. CSNK1A1 (Casein kinase I isoform alpha) inhibits [this gene product] [PhosphoSite, SIGNOR; PMID 28114302, 34039517]
6. SRC (Proto-oncogene tyrosine-protein kinase Src) acts on [this gene product] [PhosphoSite, REACH; PMID 26858302, 31981897]
7. P4HA1+P4HB complex activates [this gene product] [SPIKE; PMID 18690212]
8. PPP6C (Serine/threonine-protein phosphatase 6 catalytic subunit) activates [this gene product] [SIGNOR; PMID 28114302]
9. PTPN1 (Tyrosine-protein phosphatase non-receptor type 1) inhibits [this gene product] [SIGNOR; PMID 25175024]
10. Signalling regulators without a cited paper, each acts on [this gene product]: MAPK14 [PhosphoSite]
11. AR (Androgen receptor) regulates transcription of [this gene product] [HTRIdb; PMID 20610535]
12. FOXP3 (Forkhead box protein P3) regulates transcription of [this gene product] [HTRIdb; PMID 20554955]
13. hsa-miR-184 targets the mRNA of [this gene product] [miRTarBase; PMID 23696368, 24361012, 32021286, 36424716]
14. hsa-miR-107 targets the mRNA of [this gene product] [miRecords; PMID 20042474]
15. hsa-miR-1205 targets the mRNA of [this gene product] [miRTarBase; PMID 31955010]
16. hsa-miR-124-3p targets the mRNA of [this gene product] [miRTarBase; PMID 33300035]
17. hsa-miR-1248 targets the mRNA of [this gene product] [miRTarBase; PMID 32608539]
18. hsa-miR-150 targets the mRNA of [this gene product] [miRTarBase; PMID 33251049]
19. hsa-miR-15b targets the mRNA of [this gene product] [miRTarBase; PMID 27208409]
20. hsa-miR-19a targets the mRNA of [this gene product] [miRTarBase; PMID 36424716]
21. hsa-miR-203a-3p targets the mRNA of [this gene product] [miRTarBase; PMID 33472892]
22. hsa-miR-346 targets the mRNA of [this gene product] [miRTarBase; PMID 38028527]
23. hsa-miR-376a-3p targets the mRNA of [this gene product] [miRTarBase; PMID 21556037]
24. hsa-miR-517-5p targets the mRNA of [this gene product] [miRTarBase; PMID 32944196]
25. hsa-miR-99a targets the mRNA of [this gene product] [miRTarBase; PMID 24732044]
26. CDR1 AS acts on [this gene product] [lncrnadb; PMID 23446346]
27. Phosphorylation at Ser387 by AKT3 [HPRD, PhosphoSite, REACH, RLIMS-P, SIGNOR, Sparser; PMID 18476811, 23603119, 25660948, 26284139, 26410406, 27701455, 28683311, 33594058]; MAPKAPK2 [HPRD, PhosphoSite, REACH, SIGNOR, Sparser; PMID 18476811, 20626350, 22936947, 23603119, 27701455, 28757069]; MAPK14 [PhosphoSite]
28. Dephosphorylation at Tyr393 by PTPN1 [SIGNOR; PMID 25175024]
29. Phosphorylation at Tyr393 by EGFR [PhosphoSite, REACH, SIGNOR, Sparser; PMID 24865524, 25036361, 25137592, 25175024, 25315999, 25660948, 25998712, 26284139, 26865249, 27701455, 28683311, 29234933, 29253018, 29587176, 30305728, 31585876, 31981897, 32446890, 32499547]; SRC [PhosphoSite, REACH; PMID 31981897]
30. Phosphorylation at Tyr529 by SRC [PhosphoSite, REACH; PMID 31981897]
31. Phosphorylation at Tyr749 by SRC [PhosphoSite, REACH; PMID 31981897]
32. Dephosphorylation at Ser824 by PPP6C [SIGNOR; PMID 28114302]
33. Phosphorylation at Ser824 by CSNK1A1 [PhosphoSite, SIGNOR; PMID 28114302]
34. Dephosphorylation at Ser828 by PPP6C [SIGNOR; PMID 28114302]
35. Phosphorylation at Ser828 by CSNK1A1 [PhosphoSite, SIGNOR; PMID 28114302]
36. Dephosphorylation at Thr830 by PPP6C [SIGNOR; PMID 28114302]
37. Phosphorylation at Thr830 by CSNK1A1 [PhosphoSite, SIGNOR; PMID 28114302]
38. Dephosphorylation at Ser831 by PPP6C [SIGNOR; PMID 28114302]
39. Phosphorylation at Ser831 by CSNK1A1 [PhosphoSite, SIGNOR; PMID 28114302]
40. Dephosphorylation at Ser834 by PPP6C [SIGNOR; PMID 28114302]
41. Phosphorylation at Ser834 by CSNK1A1 [PhosphoSite, SIGNOR; PMID 28114302]
42. Binding partners, no direction known: AGO1 [DIP, HINT, HPRD, IntAct, Lit-BM-17, SPIKE; PMID 16756390, 15908945, 33961781, 35271311, 24086155, 24778252, 17932509]; DDX20 [HINT, HPRD, SPIKE; PMID 11914277, 17932509, 14970384, 16189514]; DDX6 [DIP, HINT, IntAct, Lit-BM-17; PMID 16756390, 28683311]; DICER1 [DIP, HINT, HPRD, IntAct, Lit-BM-17, SPIKE; PMID 19820710, 19955415, 22484317, 23636329, 14749716, 17932509, 19716330, 21858095, 23622242, 23661684, 23741051, 25446899, 26496610, 33961781, 12526743, 16357216, 23143396, 24778252, 17145710]; GNL3 [HINT, IntAct; PMID 17932509, 24550003]; IPO8 [HINT, IntAct, SPIKE; PMID 17932509, 19167051]; PRKRA [HINT, HPRD, SPIKE; PMID 16424907, 23661684]; TARBP2 [HINT, HPRD, IntAct, SPIKE; PMID 16424907, 17932509, 18178619, 19716330, 19820710, 23622242, 23636329]; TNRC6A [BioGRID, HINT, IntAct, LMPID; PMID 17938239, 19324964, 19383768, 19716330, 21840310, 22484317, 23090477, 28683311, 28877994, 35271311, 23150874]; TNRC6C [HINT, IntAct; PMID 19383768, 19838187, 21981923, 35271311]

Intercellular roles and location: intracellular

Target: AGO2
Identifier: Q9UKV8
Protein name: Protein argonaute-2